Complex: AGTR1-CCR2 complex
Species: Homo sapiens
Database: CORUM
Description: CCR2 primarily signals via coupling to the inhibitory G(alpha)i protein. The AT1 receptor primarily signals through G(alpha)q/11 , leading to increases in inositol phosphate signalling. The study revealed functional heteromers of these receptors resulting in CCR2-G(alpha)i coupling being sensitive to AT1 activation, as well as apparent enhanced beta-arrestin2 recruitment with agonist co-stimulation that is synergistically reversed by combined antagonist treatment (PMID: 25807547).
Functions: inflammatory response; G protein-coupled receptor signaling pathway; regulation of blood pressure; angiotensin-activated signaling pathway; chemokine-mediated signaling pathway
Disease: The findings support a role for G protein-coupled receptor functional heteromerization in pathophysiology and provide insights into previous observations indicating the importance of AT1-CCR2 functional interaction in inflammation, renal and hypertensive disorders (PMID: 25807547).
Drugs: Combined treatment with AT1- and CCR2-selective inhibitors (irbesartan, AT1 receptor antagonist; RS504393, CCR2 antagonist) was synergistically beneficial in terms of decreasing proteinuria, reducing podocyte loss and preventing renal injury independent of blood pressure in the subtotal-nephrectomized rat model (PMID: 25807547).
Cell line: HEK293FT cells
Purification: bioluminescence resonance energy transfer
Reference: PMID 25807547

Subunits (2):
- AGTR1 (angiotensin II receptor type 1): Type-1 angiotensin II receptor
- CCR2 (C-C motif chemokine receptor 2): C-C chemokine receptor type 2
